Complex: HNRNPD(p45)-Zfp36l3 complex
Species: Mammalia
Database: CORUM
Synonyms: AUF1(isoform p45)-Zfp3632 complex
Purification: coimmunoprecipitation
Reference: PMID 22203679

Subunits (2):
- HNRNPD: Heterogeneous nuclear ribonucleoprotein D0
- Zfp36l3: mRNA decay activator protein ZFP36L3
